MNXR150206: unspecific monooxygenase

Reaction: formaldehyde (MNXM1364673) + Normorphine (MNXM1372136) + [Oxidized NADPH---hemoprotein reductase] (MNXM729103) + H2O (WATER) = morphine (MNXM169484) + [Reduced NADPH---hemoprotein reductase] (MNXM728239) + O2 (MNXM735438)
Not balanced or not checked.
Compounds:
- formaldehyde (MNXM1364673; chebi:16842), CH2O, charge 0, SMILES [H]C([H])=O
- Normorphine (MNXM1372136; chebi:7633), C16H17NO3, charge 0, SMILES OC1=CC=C2C[C@H]3NCC[C@]45C2=C1O[C@H]4[C@@H](O)C=C[C@@H]35
- [Oxidized NADPH---hemoprotein reductase] (MNXM729103; keggC:C03161)
- H2O (WATER; mnx:WATER), H2O, charge 0, SMILES [H]O[H]
- morphine (MNXM169484; chebi:58097), C17H20NO3, charge 1, SMILES C[NH+]1CC[C@]23C4=C5C=CC(O)=C4O[C@H]2[C@@H](O)C=C[C@H]3[C@H]1C5
- [Reduced NADPH---hemoprotein reductase] (MNXM728239; keggC:C03024)
- O2 (MNXM735438; chebi:15379), O2, charge 0, SMILES O=O
EC numbers: 1.14.14.1 (unspecific monooxygenase)

The same reaction in each source database:
- KEGG R08265: Morphine + [Reduced NADPH---hemoprotein reductase] + Oxygen <=> Normorphine + Formaldehyde + [Oxidized NADPH---hemoprotein reductase] + H2O
